MNXR180499: Ferredoxin-Nitrite Reductase

Reaction: nitrite + 3 a reduced ferredoxin [iron-sulfur] cluster = 3 an oxidized ferredoxin [iron-sulfur] cluster + Mitochindrial Hydroxide + NH4(+) + H2O
Not balanced or not checked.
Compounds:
- nitrite (MNXM107; chebi:16301), NO2, charge -1, SMILES O=N[O-]
- a reduced ferredoxin [iron-sulfur] cluster (MNXM169; metacycM:Reduced-ferredoxins), Fe2S2*8, charge 1, SMILES [*][*][Fe+2]1([*][*])[S-2][Fe+3]([*][*])([*][*])[S-2]1
- an oxidized ferredoxin [iron-sulfur] cluster (MNXM178; metacycM:Oxidized-ferredoxins), Fe2S2*8, charge 2, SMILES [*][*][Fe+3]1([*][*])[S-2][Fe+3]([*][*])([*][*])[S-2]1
- Mitochindrial Hydroxide (MNXM531953; seedM:cpd30000)
- NH4(+) (MNXM729302; chebi:28938), H4N, charge 1, SMILES [H][N+]([H])([H])[H]
- H2O (WATER; mnx:WATER), H2O, charge 0, SMILES [H]O[H]
EC numbers: 1.7.7.2 (ferredoxin--nitrate reductase)

The same reaction in each source database:
- ModelSEED rxn34010 (Ferredoxin-Nitrite Reductase; JM_Cre_402): H2O + NH3 + 3 Oxidizedferredoxin + Mitochindrial Hydroxide = Nitrite + 3 Reducedferredoxin
